4-oxoretinoic acid
Patella vulgata, Comparative Toxicogenomics Database, MeSH C002202

4-oxoretinoic acid results in increased activity of protein:
- RAR (PMID 30639747)

Effects on cell and tissue processes:
- [4-oxoretinoic acid results in increased activity of RAR protein] which results in increased negative regulation of DNA-templated transcription, in COS Cells (PMID 30639747)
